HTR2A
Organism: Homo sapiens
Protein name: 5-hydroxytryptamine receptor 2A

Ligands in cell-cell communication lists:
1. PON2 (Serum paraoxonase/arylesterase 2): listed by Baccin 2019 (via LIANA), CellTalkDB, Cellinker (via LIANA), EMBRACE (via LIANA), LRdb, OmniPath ligrecextra, Ramilowski 2015, iTALK; literature supported; PMID 26198319, 32196115, 16537434
2. TPH1 (Tryptophan 5-hydroxylase 1): listed by CellTalkDB, HPMR (via LIANA), LIANA consensus, LRdb, NicheNet v1, NicheNet v2, OmniPath ligrecextra, iTALK; stimulation; PMID 32196115, 10953292
3. CXCL13 (C-X-C motif chemokine 13): listed by LRdb, OmniPath ligrecextra, Ramilowski 2015, iTALK; putative; cytokine
4. DDC (Aromatic-L-amino-acid decarboxylase): listed by OmniPath ligrecextra, Pavlicev 2017
5. Serotonin: listed by MEBOCOST, MetaLinksDB; metabolite receptor; metabolite activation; PMID 20521326, 32857933, 16251523, 27959337, 27024926, 32615731
6. 5-HT (made or released through TPH1+SLC18A1): listed by CellPhoneDB v5; Signaling by Serotonin; ligand-receptor
7. 5-HT (made or released through TPH1+SLC18A2): listed by CellPhoneDB v5; Signaling by Serotonin; ligand-receptor
8. 5-HT (made or released through TPH1+SLC6A4): listed by CellPhoneDB v5; Signaling by Serotonin; ligand-receptor
9. 5-HT (made or released through TPH2+SLC18A1): listed by CellPhoneDB v5; Signaling by Serotonin; ligand-receptor
10. 5-HT (made or released through TPH2+SLC18A2): listed by CellPhoneDB v5; Signaling by Serotonin; ligand-receptor
11. 5-HT (made or released through TPH2+SLC6A4): listed by CellPhoneDB v5; Signaling by Serotonin; ligand-receptor
12. 5-HT-DOPA (made or released through DDC): listed by CellChatDB v2; SerotoninDopamin signalling; non-protein signaling
13. 5HT (made or released through TPH1+TPH2+DDC+SLC18A1+SLC18A2): listed by NeuronChatDB; Neurotransmitter
14. AGT (Angiotensinogen): listed by NicheNet v1; predicted
15. ANXA1 (Annexin A1): listed by NicheNet v1; predicted
16. APP (Amyloid-beta precursor protein): listed by NicheNet v1; predicted
17. AVP (Vasopressin-neurophysin 2-copeptin): listed by NicheNet v1; predicted
18. CCK (Cholecystokinin): listed by NicheNet v1; predicted
19. Dopamine: listed by MetaLinksDB; metabolite activation
20. EDN1 (Endothelin-1): listed by NicheNet v1; predicted
21. EDN2 (Endothelin-2): listed by NicheNet v1; predicted
22. EDN3 (Endothelin-3): listed by NicheNet v1; predicted
23. F2 (Prothrombin): listed by NicheNet v1; predicted
24. GAST (Gastrin): listed by NicheNet v1; predicted
25. GCG (Pro-glucagon): listed by NicheNet v1; predicted
26. GHRL (Appetite-regulating hormone): listed by NicheNet v1; predicted
27. GNRH1 (Progonadoliberin-1): listed by NicheNet v1; predicted
28. GRP (Gastrin-releasing peptide): listed by NicheNet v1; predicted
29. HCRT (Hypocretin neuropeptide precursor): listed by NicheNet v1; predicted
30. KISS1 (Metastasis-suppressor KiSS-1): listed by NicheNet v1; predicted
31. KNG1 (Kininogen-1): listed by NicheNet v1; predicted
32. NMB (Neuromedin-B): listed by NicheNet v1; predicted
33. NMS (Neuromedin-S): listed by NicheNet v1; predicted
34. NMU (Neuromedin-U): listed by NicheNet v1; predicted
35. NPFF (Pro-FMRFamide-related neuropeptide FF): listed by NicheNet v1; predicted
36. NPS (Neuropeptide S): listed by NicheNet v1; predicted
37. NTS (Neurotensin/neuromedin N): listed by NicheNet v1; predicted
38. OXT (Oxytocin-neurophysin 1 proprotein): listed by NicheNet v1; predicted
39. PMCH (Pro-MCH): listed by NicheNet v1; predicted
40. PROK1 (Prokineticin-1): listed by NicheNet v1; predicted
41. PROK2 (Prokineticin-2): listed by NicheNet v1; predicted
42. QRFP (Orexigenic neuropeptide QRFP): listed by NicheNet v1; predicted
43. SAA1 (Serum amyloid A-1 protein): listed by NicheNet v1; predicted
44. SLC18A1+TPH1: listed by OmniPath ligrecextra; PMID 23328530
45. SLC18A1+TPH2: listed by OmniPath ligrecextra; PMID 23328530
46. SLC18A2+TPH1: listed by OmniPath ligrecextra; PMID 23328530
47. SLC18A2+TPH2: listed by OmniPath ligrecextra; PMID 23328530
48. SLC6A4+TPH1: listed by OmniPath ligrecextra; PMID 23328530
49. SLC6A4+TPH2: listed by OmniPath ligrecextra; PMID 23328530
50. SerotoninDopamin (made or released through DDC): listed by CellPhoneDB v5; Signaling by Serotonin/Dopamine; ligand-receptor
51. TAC1 (Protachykinin-1): listed by NicheNet v1; predicted
52. TAC3 (Tachykinin-3): listed by NicheNet v1; predicted
53. TPH1+SLC18A1: listed by CellChatDB v2; 5-HT signalling; non-protein signaling; PMID 23328530
54. TPH1+SLC18A2: listed by CellChatDB v2; 5-HT signalling; non-protein signaling; PMID 23328530
55. TPH1+SLC6A4: listed by CellChatDB v2; 5-HT signalling; non-protein signaling; PMID 23328530
56. TPH2+SLC18A1: listed by CellChatDB v2; 5-HT signalling; non-protein signaling; PMID 23328530
57. TPH2+SLC18A2: listed by CellChatDB v2; 5-HT signalling; non-protein signaling; PMID 23328530
58. TPH2+SLC6A4: listed by CellChatDB v2; 5-HT signalling; non-protein signaling; PMID 23328530
59. TRH (Pro-thyrotropin-releasing hormone): listed by NicheNet v1; predicted
60. Tryptamine: listed by MEBOCOST; metabolite receptor
61. UTS2 (Urotensin-2): listed by NicheNet v1; predicted
62. UTS2B (Urotensin-2B): listed by NicheNet v1; predicted
63. XCL1 (Lymphotactin): listed by NicheNet v1; predicted
64. XCL2 (Cytokine SCM-1 beta): listed by NicheNet v1; predicted